Mir302b (MGI:MGI:3619326)
GO-CAM causal activity model. Organism: Mus musculus.

Annotated activities:
- Mir302b acts causally upstream of or within lung development [genetic interaction: PMID 21350014]
- Mir302b acts causally upstream of or within cellular response to leukemia inhibitory factor [expression pattern: PMID 20439489]